Organism: Caenorhabditis briggsae

Sub-pathway: quinolinate from L-kynurenine
Step 1 of 3: Kynurenine 3-monooxygenase, gene kmo-1, UniProt A8Y432, EC 1.14.13.9
  L-kynurenine + NADPH + O2 + H(+) = 3-hydroxy-L-kynurenine + NADP(+) + H2O [RHEA:20545]
  Cofactors: FAD
  Location: Mitochondrion. Membrane; Multi-pass membrane protein
  Function: Catalyzes the hydroxylation of L-kynurenine (L-Kyn) to form 3-hydroxy-L-kynurenine (L-3OHKyn). Required for synthesis of quinolinic acid.
  Evidence for the pathway: by sequence model
Step 2 of 3: Kynureninase, gene kynu-1, UniProt A8XKT0, EC 3.7.1.3
  L-kynurenine + H2O = anthranilate + L-alanine + H(+) [RHEA:16813]
  3-hydroxy-L-kynurenine + H2O = 3-hydroxyanthranilate + L-alanine + H(+) [RHEA:25143]
  Cofactors: pyridoxal 5'-phosphate
  Location: Cytoplasm
  Function: Catalyzes the cleavage of L-kynurenine (L-Kyn) and L-3-hydroxykynurenine (L-3OHKyn) into anthranilic acid (AA) and 3-hydroxyanthranilic acid (3-OHAA), respectively.
  Evidence for the pathway: by sequence model
Step 3 of 3: 3-hydroxyanthranilate 3,4-dioxygenase, gene haao-1, UniProt Q60W34, EC 1.13.11.6
  3-hydroxyanthranilate + O2 = (2Z,4Z)-2-amino-3-carboxymuconate 6-semialdehyde [RHEA:17953]
  Cofactors: Fe(2+)
  Location: Cytoplasm
  Function: Catalyzes the oxidative ring opening of 3-hydroxyanthranilate to 2-amino-3-carboxymuconate semialdehyde, which spontaneously cyclizes to quinolinate.
  Evidence for the pathway: by sequence model

Pathway: NAD(+) biosynthesis (cofactor biosynthesis) in Caenorhabditis briggsae.
